A compound

Properties
- Formula: C59H62Cl2N8O22
- Exact mass: 1304.3356
- Mol weight: 1306.07

Reactions
- UDP-glucose + Vancomycin aglycone <=> UDP + this compound (R10594, EC 2.4.1.310)
- dTDP-L-epivancosamine + this compound <=> dTDP + Chloroorienticin B (R10595, EC 2.4.1.311)
- dTDP-L-vancosamine + this compound <=> dTDP + Vancomycin (R10833, EC 2.4.1.322)

Name of this compound: Desvancosaminyl-vancomycin
KEGG compound C20720
Also called: Vancomycin pseudoaglycone; Devancosaminyl-vancomycin

Cross-references
- PubChem: 254741189
